Diagram of three AON-mediated inter-bulbar pathways
Anterior olfactory nucleus mediates parallel inter-bulbar pathways in rodents. Li Wang, et al. BMC Biol. 2025;23(NA). PMC12395849, F9

Diagram of three AON-mediated inter-bulbar pathways. A Excitatory pathway (the pathway via the AONpE (red) is shown based on Grobman et al. [20]). B Inhibitory pathway. C Bi-bulbar co-innervation pathway. Arrows with “ +,” excitatory projections; arrows with “–,” inhibitory projections. Gray dots represent soma of inhibitory neurons; triangles indicate soma of excitatory neurons. Colors indicate regions: ipsilateral OB (light blue), contralateral OB (light orange), ipsilateral AONpE (red), ipsilateral AONpP (dark blue). Ipsilateral (ipsi), contralateral (contra), and bilateral (bi) denote projection laterality. All labels and boundaries are schematic and not quantitative. OB: olfactory bulb; M/TC: mitral/tufted cell; MCL: mitral cell layer; GCL: granule cell layer; AON: anterior olfactory nucleus; AONpE: pars externa of the AON; AONpP: pars principalis of the AON

Candidate Homo sapiens genes, from OCR of the figure and alias matching: FH, CLEC4D, GCLC, GCA, GMCL1, GMCL2, SLC27A4, ISYNA1
